Organism: Escherichia coli O157:H7

Member: Bifunctional polymyxin resistance protein ArnA, gene arnA (Z3513), UniProt Q8XDZ3, EC 2.1.2.13, 1.1.1.305
  UDP-alpha-D-glucuronate + NAD(+) = UDP-beta-L-threo-pentopyranos-4-ulose + CO2 + NADH [RHEA:24702]
  UDP-4-amino-4-deoxy-beta-L-arabinose + (6R)-10-formyltetrahydrofolate = UDP-4-deoxy-4-formamido-beta-L-arabinose + (6S)-5,6,7,8-tetrahydrofolate + H(+) [RHEA:24706]
  Function: Bifunctional enzyme that catalyzes the oxidative decarboxylation of UDP-glucuronic acid (UDP-GlcUA) to UDP-4-keto-arabinose (UDP-Ara4O) and the addition of a formyl group to UDP-4-amino-4-deoxy-L-arabinose (UDP-L-Ara4N) to form UDP-L-4-formamido-arabinose (UDP-L-Ara4FN). The modified arabinose is attached to lipid A and is required for resistance to polymyxin and cationic antimicrobial peptides.
  Evidence for the pathway: by sequence model
Member: UDP-4-amino-4-deoxy-L-arabinose--oxoglutarate aminotransferase, gene arnB (Z3511), UniProt Q7AC24, EC 2.6.1.87
  UDP-4-amino-4-deoxy-beta-L-arabinose + 2-oxoglutarate = UDP-beta-L-threo-pentopyranos-4-ulose + L-glutamate [RHEA:24710]
  Cofactors: pyridoxal 5'-phosphate
  Function: Catalyzes the conversion of UDP-4-keto-arabinose (UDP-Ara4O) to UDP-4-amino-4-deoxy-L-arabinose (UDP-L-Ara4N). The modified arabinose is attached to lipid A and is required for resistance to polymyxin and cationic antimicrobial peptides.
  Evidence for the pathway: by sequence model
Member: Undecaprenyl-phosphate 4-deoxy-4-formamido-L-arabinose transferase, gene arnC (Z3512), UniProt Q8XDZ5, EC 2.4.2.53
  UDP-4-deoxy-4-formamido-beta-L-arabinose + di-trans,octa-cis-undecaprenyl phosphate = 4-deoxy-4-formamido-alpha-L-arabinopyranosyl di-trans,octa-cis-undecaprenyl phosphate + UDP [RHEA:27722]
  Location: Cell inner membrane; Multi-pass membrane protein
  Function: Catalyzes the transfer of 4-deoxy-4-formamido-L-arabinose from UDP to undecaprenyl phosphate. The modified arabinose is attached to lipid A and is required for resistance to polymyxin and cationic antimicrobial peptides.
  Evidence for the pathway: by sequence model
Member: Probable 4-deoxy-4-formamido-L-arabinose-phosphoundecaprenol deformylase ArnD, gene arnD (Z3514), UniProt Q8XDZ2, EC 3.5.1.n3
  4-deoxy-4-formamido-alpha-L-arabinopyranosyl di-trans,octa-cis-undecaprenyl phosphate + H2O = 4-amino-4-deoxy-alpha-L-arabinopyranosyl di-trans,octa-cis-undecaprenyl phosphate + formate [RHEA:27734]
  Function: Catalyzes the deformylation of 4-deoxy-4-formamido-L-arabinose-phosphoundecaprenol to 4-amino-4-deoxy-L-arabinose-phosphoundecaprenol. The modified arabinose is attached to lipid A and is required for resistance to polymyxin and cationic antimicrobial peptides.
  Evidence for the pathway: by sequence model
Member: Probable 4-amino-4-deoxy-L-arabinose-phosphoundecaprenol flippase subunit ArnE, gene arnE (Z3516), UniProt Q8X4J8
  Location: Cell inner membrane; Multi-pass membrane protein
  Function: Translocates 4-amino-4-deoxy-L-arabinose-phosphoundecaprenol (alpha-L-Ara4N-phosphoundecaprenol) from the cytoplasmic to the periplasmic side of the inner membrane.
  Evidence for the pathway: by sequence model
Member: Probable 4-amino-4-deoxy-L-arabinose-phosphoundecaprenol flippase subunit ArnF, gene arnF (Z3517), UniProt Q8XDY7
  Location: Cell inner membrane; Multi-pass membrane protein
  Function: Translocates 4-amino-4-deoxy-L-arabinose-phosphoundecaprenol (alpha-L-Ara4N-phosphoundecaprenol) from the cytoplasmic to the periplasmic side of the inner membrane.
  Evidence for the pathway: by sequence model
Member: UTP--glucose-1-phosphate uridylyltransferase, gene galF (Z3205), UniProt P0AAB7, EC 2.7.7.9
  alpha-D-glucose 1-phosphate + UTP + H(+) = UDP-alpha-D-glucose + diphosphate [RHEA:19889]
Member: 2-dehydro-3-deoxyphosphooctonate aldolase, gene kdsA (Z1986), UniProt Q8XDE7, EC 2.5.1.55
  D-arabinose 5-phosphate + phosphoenolpyruvate + H2O = 3-deoxy-alpha-D-manno-2-octulosonate-8-phosphate + phosphate [RHEA:14053]
  Location: Cytoplasm
  Evidence for the pathway: by sequence model
Member: 3-deoxy-manno-octulosonate cytidylyltransferase, gene kdsB (Z1264), UniProt Q8XDG6, EC 2.7.7.38
  3-deoxy-alpha-D-manno-oct-2-ulosonate + CTP = CMP-3-deoxy-beta-D-manno-octulosonate + diphosphate [RHEA:23448]
  Cofactors: Mg(2+)
  Location: Cytoplasm
  Function: Activates KDO (a required 8-carbon sugar) for incorporation into bacterial lipopolysaccharide in Gram-negative bacteria.
  Evidence for the pathway: by sequence model
Member: 3-deoxy-D-manno-octulosonate 8-phosphate phosphatase KdsC, gene kdsC (Z4561), UniProt P0ABZ5, EC 3.1.3.45
  3-deoxy-alpha-D-manno-2-octulosonate-8-phosphate + H2O = 3-deoxy-alpha-D-manno-oct-2-ulosonate + phosphate [RHEA:11500]
  Cofactors: Mg(2+)
  Function: Catalyzes the hydrolysis of 3-deoxy-D-manno-octulosonate 8-phosphate (KDO 8-P) to 3-deoxy-D-manno-octulosonate (KDO) and inorganic phosphate.
  Evidence for the pathway: by similarity
Member: Arabinose 5-phosphate isomerase KdsD, gene kdsD (Z4560), UniProt Q8X9J0, EC 5.3.1.13
  D-arabinose 5-phosphate = D-ribulose 5-phosphate [RHEA:23104]
Member: Lipid A biosynthesis lauroyltransferase, gene lpxL (Z1690), UniProt P0ACV1, EC 2.3.1.241
  dodecanoyl-[ACP] + alpha-Kdo-(2->4)-alpha-Kdo-(2->6)-lipid IVA (E. coli) = alpha-Kdo-(2->4)-alpha-Kdo-(2->6)-(dodecanoyl)-lipid IVA (E. coli) + holo-[ACP] [RHEA:28442]
  Location: Cell inner membrane; Single-pass membrane protein
  Evidence for the pathway: by sequence model
Member: UDP-glucose 6-dehydrogenase, gene ugd (Z3190), UniProt Q7DBF9, EC 1.1.1.22
  UDP-alpha-D-glucose + 2 NAD(+) + H2O = UDP-alpha-D-glucuronate + 2 NADH + 3 H(+) [RHEA:23596]

Pathway: lipopolysaccharide biosynthesis (bacterial outer membrane biogenesis) in Escherichia coli O157:H7.
